2-Alkyl-3-hydroxy-fatty-acids (cpd36650) in ModelSEED biochemistry

formula C3H3O3R2, charge -1; SMILES *[C@H](O)[C@@H](*)C(=O)[O-]

Synonyms: a (2R,3S)-2-alkyl-3-hydroxyalkanoate

MetaCyc 2-Alkyl-3-hydroxy-fatty-acids; ChEBI 138340

Consumed in:
- ATP + 2-Alkyl-3-hydroxy-fatty-acids <=> PPi + AMP + CPD-19854 (rxn46548)
- NADP + 2-Alkyl-3-hydroxy-fatty-acids <=> NADPH + H+ + CPD-19853 (rxn46944)